Glyoxylate Metabolism in Escherichia coli UMN026
Subsystem of iECUMN_1333, a genome-scale metabolic model of Escherichia coli UMN026. It holds 4 reactions and 4 genes.

1. Glycerate kinase, EC 2.7.1.31
   ATP + (R)-Glycerate => 3-Phospho-D-glycerate + ADP + H+  (cytosol)
   Genes: glxK [ECUMN_0554]

2. Glycolate dehydrogenase (NAD), EC 1.1.1.79, 1.1.1.26, 1.1.1.29
   Glyoxylate + H+ + NADH => Glycolate + NAD+  (cytosol)
   Genes: tiaE [ECUMN_4065] or ycdW [ECUMN_1207]

3. Glycolate dehydrogenase (NADP), EC 1.1.1.79
   Glyoxylate + H+ + NADPH => Glycolate + NADP+  (cytosol)
   Genes: ycdW [ECUMN_1207] or tiaE [ECUMN_4065]

4. Glyoxalate carboligase, EC 4.1.1.47
   2 Glyoxylate + H+ => 2-Hydroxy-3-oxopropanoate + CO2  (cytosol)
   Genes: gcl [ECUMN_0548]

Genes: glxK, tiaE, ycdW, gcl